hexanol (cpd27216) in ModelSEED biochemistry

formula C6H14O, charge 0, mass 102.0; SMILES CCCCCCO; InChIKey ZSIAUFGUXNUGDI-UHFFFAOYSA-N

Synonyms: 1-Hexyl alcohol; 1-Hydroxyhexane; 1-hexanol; Caproic alcohol; hexan-1-ol; n-Hexyl alcohol

MetaCyc HEXANOL-CMPD; ChEBI 87393

Consumed in:
- NAD + hexanol <=> NADH + H+ + hexanal (rxn19093, EC 1.1.1.-)
- NADP + hexanol <=> NADPH + 3 H+ + 3-Hexenal (rxn35744, EC 1.1.1.71)
- NAD + hexanol <=> NADH + 3 H+ + 3-Hexenal (rxn35745, EC 1.1.1.71)
- NADP + hexanol <=> NADPH + H+ + hexanal (rxn36321, EC 1.1.1.71)
- NADP + hexanol <=> NADPH + 3 H+ + Leaf aldehyde (rxn36324, EC 1.1.1.71)
- NAD + hexanol <=> NADH + 3 H+ + Leaf aldehyde (rxn36325, EC 1.1.1.71)
- Butyryl-CoA + hexanol <=> CoA + hexyl butanoate (rxn55864)
- Acetyl-CoA + hexanol <=> CoA + 1-hexyl acetate (rxn55868)
- 2-Methylbutyryl-CoA + hexanol <=> CoA + hexyl 2-methylbutanoate (rxn55872)
- Hexanoyl-CoA + hexanol <=> CoA + hexyl hexanoate (rxn55873)
- Octanoyl-CoA + hexanol <=> CoA + hexyl octanoate (rxn55884)